Fucose metabolism pathways and variation in types of fucosylated glycans
Biological functions of fucose in mammals. Michael Schneider, et al. Glycobiology. 2017 Jul;27(7):601-618. PMC5458543, F3

Fucose metabolism pathways and variation in types of fucosylated glycans. This figure illustrates the de novo fucose synthesis pathway, which converts GDP-mannose to GDP-fucose and the fucose salvage pathway, which converts free fucose taken up from outside the cell to GDP-fucose. GDP-fucose can then be taken up into the Golgi apparatus by the GDP-fucose transporter (SLC35C1) and possibly into the ER by an as yet unknown transporter. Proteins are then modified with GDP-fucose and other carbohydrates within the Golgi and ER and can then be secreted or expressed on the cell surface. This figure is available in black and white in print and in color at Glycobiology online.

Possible Homo sapiens genes, matched automatically to the figure's text: EGF, FUT1, FUT8, FUT4, FUT2, FUT6, FUT5, POFUT3, FUT7, FUT9, POFUT4, FUT3, SLC35C1, POFUT1, POFUT2
Possible Mus musculus genes, matched automatically to the figure's text: Egf, Fut1, Fut8, Fut4, Fut2, Pofut3, Fut7, Fut9, Pofut4, Slc35c1, Pofut1, Pofut2
